# NAC domain-containing protein
KEGG ortholog K28558
Symbol: SOG1

## Genes in model organisms
Arabidopsis thaliana (thale cress): SOG1, NAC010, NAC044, NAC073, NAC075, NAC085, NAC099
Oryza sativa japonica (Japanese rice): 4327298, 4329852, 4338032, 4339612, 4340715, 9268992, 9270876
